Type: small molecule
Organism: Homo sapiens

Curated causal relations that act on it:
- PHGDH (D-3-phosphoglycerate dehydrogenase) up-regulates the activity of [this small molecule] by chemical modification.
  Evidence (PMID 25406093): Here we show that, in addition to catalyzing oxidation of 3-phosphoglycerate, PHGDH catalyzes NADH-dependent reduction of alpha-ketoglutarate (AKG) to the oncometabolite d-2-hydroxyglutarate (d-2HG).
- 2-oxoglutarate(2-) (small molecule) up-regulates the quantity of [this small molecule] as its precursor.
  Evidence (PMID 25406093): Here we show that, in addition to catalyzing oxidation of 3-phosphoglycerate, PHGDH catalyzes NADH-dependent reduction of alpha-ketoglutarate (AKG) to the oncometabolite d-2-hydroxyglutarate (d-2HG).

Regulated entity: (R)-2-hydroxyglutarate(2-)
Identifier: CHEBI:15801